CXCL6: innate immunity interactions
Curated in InnateDB. Organism: Homo sapiens.

CXCL6 interacts with CXCR1 (physical association). competition binding, T cell, PMID 9485196
CXCL6 interacts with CXCR2 (physical association). competition binding, T cell, PMID 9485196
Cleavage reaction involving CXCL6 and MMP1 (protein cleavage; MMP1 as enzyme, CXCL6 as enzyme target). protease assay, PMID 18660381
Cleavage reaction involving CXCL6 and MMP9 (protein cleavage; MMP9 as enzyme, CXCL6 as enzyme target). protease assay, PMID 18660381
Cleavage reaction involving MMP12 and CXCL6 (protein cleavage; MMP12 as enzyme, CXCL6 as enzyme target). protease assay, PMID 18660381